One subsystem of iEcE24377_1341, a genome-scale metabolic model of Escherichia coli O139:H28 str. E24377A: 9 reactions and 10 genes.

- Glycolaldehyde + H2O + NAD+ → Glycolate + 2 H+ + NADH in the cytosol. Glycolaldehyde dehydrogenase (EC 1.2.1.21), encoded by aldA [EcE24377A_1596].
- 5-Formyltetrahydrofolate + H+ → H2O + 5,10-Methenyltetrahydrofolate in the cytosol. Aminomethyltransferase (EC 2.1.2.10), encoded by EcE24377A_3239.
- H2O + 5,10-Methenyltetrahydrofolate ⇌ 10-Formyltetrahydrofolate + H+ in the cytosol. Methenyltetrahydrofolate cyclohydrolase (EC 3.5.4.9, 1.5.1.15), encoded by folD [EcE24377A_0570].
- 10-Formyltetrahydrofolate + H2O → Formate + H+ + 5,6,7,8-Tetrahydrofolate in the cytosol. Formyltetrahydrofolate deformylase (EC 3.5.1.10), encoded by purU [EcE24377A_1381].
- ATP + Formate + 5,6,7,8-Tetrahydrofolate → 10-Formyltetrahydrofolate + ADP + Phosphate in the cytosol. Formate-tetrahydrofolate ligase (EC 6.3.4.3), no gene assigned.
- Glycine + NAD+ + 5,6,7,8-Tetrahydrofolate → CO2 + 5,10-Methylenetetrahydrofolate + NADH + Ammonium in the cytosol. Glycine Cleavage System (EC 1.4.4.2, 1.8.1.4, 2.1.2.10), encoded by gcvH [EcE24377A_3231] and gcvP [EcE24377A_3230] and gcvT [EcE24377A_3232] and lpdA [EcE24377A_0118].
- 5,10-Methylenetetrahydrofolate + NADP+ ⇌ 5,10-Methenyltetrahydrofolate + NADPH in the cytosol. Methylenetetrahydrofolate dehydrogenase (NADP) (EC 1.5.1.5), encoded by folD [EcE24377A_0570].
- H2O + 5,10-Methenyltetrahydrofolate → 5-Formyltetrahydrofolate + H+ in the cytosol. Tetrahydrofolate aminomethyltransferase (EC 2.1.2.10), encoded by glyA [EcE24377A_2836].
- 2 H+ + 5,10-Methylenetetrahydrofolate + NADH → 5-Methyltetrahydrofolate + NAD+ in the cytosol. 5,10-methylenetetrahydrofolate reductase (NADH) (EC 1.5.1.20), encoded by metF [EcE24377A_4481].

Genes: EcE24377A_3239, purU, aldA, gcvH, gcvP, gcvT, lpdA, folD, metF, glyA

Subsystem: Folate Metabolism